Shikimate biosynthetic pathway producing aromatic amino acids and precursors for lignin in U-IN-2
The Mode of Sucrose Degradation in Potato Tubers Determines the Fate of Assimilate Utilization. Stephanus J. Ferreira, et al. Front Plant Sci. 2012;3:23. PMC3355675, Figure 10
